Regulon: MetR regulon
Organism: Nitrosospira multiformis ATCC 25196
Source: RegPrecise 3
Regulator type: Transcription factor
Regulation mode: repressor (activator)
Size: 2 genes in 2 operons
Method: comparative genomics reconstruction; positions are relative to the first gene's start codon
Biological process: Methionine biosynthesis
Effector: Homocysteine
Regulator family: LysR
Regulator locus tag: Nmul_A2635
Regulog: MetR - Various betaproteobacteria

Regulated operons:
- metE. Site: ATGAATTTTATTCAT at -125 (score 5.8). Genes: metE (Nmul_A2634): 5-methyltetrahydropteroyltriglutamate--homocysteine methyltransferase (EC 2.1.1.14).
- metR. Site: ATGAATAAAATTCAT at -31 (score 5.8). Genes: metR (Nmul_A2635): Homocysteine-responsive transcriptional regulator of methionine metabolism, LysR family.
